MGC1-DNA-PKcs-Ku complex

Organism: Homo sapiens

Subunits
Mediator of DNA damage checkpoint protein 1 (MDC1, UniProt Q14676). Required for checkpoint mediated cell cycle arrest in response to DNA damage within both the S phase and G2/M phases of the cell cycle. May serve as a scaffold for the recruitment of DNA repair and signal transduction proteins to discrete foci of DNA damage marked by 'Ser-139' phosphorylation of histone H2AFX. Also required for downstream events subsequent to the recruitment of these proteins. These include phosphorylation and activation of the ATM, CHEK1 and CHEK2 kinases, and stabilization of TP53 and apoptosis. ATM and CHEK2 may also be activated independently by a parallel pathway mediated by TP53BP1.
DNA-dependent protein kinase catalytic subunit (PRKDC, UniProt P78527), EC 2.7.11.1. Serine/threonine-protein kinase that acts as a molecular sensor for DNA damage. Involved in DNA nonhomologous end joining (NHEJ) required for double-strand break (DSB) repair and V(D)J recombination. Must be bound to DNA to express its catalytic properties. Promotes processing of hairpin DNA structures in V(D)J recombination by activation of the hairpin endonuclease artemis (DCLRE1C). The assembly of the DNA-PK complex at DNA ends is also required for the NHEJ ligation step. Required to protect and align broken ends of DNA. May also act as a scaffold protein to aid the localization of DNA repair proteins to the site of damage. Found at the ends of chromosomes, suggesting a further role in the maintenance of telomeric stability and the prevention of chromosomal end fusion. Also involved in modulation of transcription. Recognizes the substrate consensus sequence [ST]-Q. Phosphorylates 'Ser-139' of histone variant H2AX/H2AFX, thereby regulating DNA damage response mechanism. Phosphorylates DCLRE1C, c-Abl/ABL1, histone H1, HSPCA, c-jun/JUN, p53/TP53, PARP1, POU2F1, DHX9, SRF, XRCC1, XRCC1, XRCC4, XRCC5, XRCC6, WRN, MYC and RFA2. Can phosphorylate C1D not only in the presence of linear DNA but also in the presence of supercoiled DNA. Ability to phosphorylate TP53/p53 in the presence of supercoiled DNA is dependent on C1D
X-ray repair cross-complementing protein 5 (XRCC5, UniProt P13010), EC 3.6.4.-. Single-stranded DNA-dependent ATP-dependent helicase. Has a role in chromosome translocation. The DNA helicase II complex binds preferentially to fork-like ends of double-stranded DNA in a cell cycle-dependent manner. It works in the 3'-5' direction. Binding to DNA may be mediated by XRCC6. Involved in DNA non-homologous end joining (NHEJ) required for double-strand break repair and V(D)J recombination. The XRCC5/6 dimer acts as regulatory subunit of the DNA-dependent protein kinase complex DNA-PK by increasing the affinity of the catalytic subunit PRKDC to DNA by 100-fold. The XRCC5/6 dimer is probably involved in stabilizing broken DNA ends and bringing them together. The assembly of the DNA-PK complex to DNA ends is required for the NHEJ ligation step. In association with NAA15, the XRCC5/6 dimer binds to the osteocalcin promoter and activates osteocalcin expression. The XRCC5/6 dimer probably also acts as a 5'-deoxyribose-5-phosphate lyase (5'-dRP lyase), by catalyzing the beta-elimination of the 5' deoxyribose-5-phosphate at an abasic site near double-strand breaks. XRCC5 probably acts as the catalytic subunit of 5'-dRP activity, and allows to 'clean' the termini of abasic sites, a class of nucleotide damage commonly associated with strand breaks, before such broken ends can be joined. The XRCC5/6 dimer together with APEX1 acts as a negative regulator of transcription.
X-ray repair cross-complementing protein 6 (XRCC6, UniProt P12956), EC 3.6.4.-; 4.2.99.-. Single-stranded DNA-dependent ATP-dependent helicase. Has a role in chromosome translocation. The DNA helicase II complex binds preferentially to fork-like ends of double-stranded DNA in a cell cycle-dependent manner. It works in the 3'-5' direction. Binding to DNA may be mediated by XRCC6. Involved in DNA non-homologous end joining (NHEJ) required for double-strand break repair and V(D)J recombination. The XRCC5/6 dimer acts as regulatory subunit of the DNA-dependent protein kinase complex DNA-PK by increasing the affinity of the catalytic subunit PRKDC to DNA by 100-fold. The XRCC5/6 dimer is probably involved in stabilizing broken DNA ends and bringing them together. The assembly of the DNA-PK complex to DNA ends is required for the NHEJ ligation step. Required for osteocalcin gene expression. Probably also acts as a 5'-deoxyribose-5-phosphate lyase (5'-dRP lyase), by catalyzing the beta-elimination of the 5' deoxyribose-5-phosphate at an abasic site near double-strand breaks. 5'-dRP lyase activity allows to 'clean' the termini of abasic sites, a class of nucleotide damage commonly associated with strand breaks, before such broken ends can be joined. The XRCC5/6 dimer together with APEX1 acts as a negative regulator of transcription.